MNXR163446: bacteriochlorophyllide c C-7(1)-hydroxylase

Reaction: 7-(Dihydroxymethyl)bacteriochlorophyllide c = Bacteriochlorophyllide e + H2O
Mass and charge balanced.
Compounds:
- 7-(Dihydroxymethyl)bacteriochlorophyllide c (MNXM743671; keggC:C20650), C31H28MgN4O6*2, charge 0, SMILES [*]C1=C(C(O)O)/C2=C/C3=C(C(C)O)C(C)=C4/C(C)=C5\N=C(C6=C7C(=C([*])/C(=C/C1=N2)N7[Mg]N34)C(=O)C6)[C@@H](CCC(=O)O)[C@@H]5C
- Bacteriochlorophyllide e (MNXM743678; keggC:C21582), C31H26MgN4O5*2, charge 0, SMILES [*]C1=C(C=O)/C2=C/C3=C(C(C)O)C(C)=C4/C(C)=C5\N=C(C6=C7C(=C([*])/C(=C/C1=N2)N7[Mg]N34)C(=O)C6)[C@@H](CCC(=O)O)[C@@H]5C
- H2O (WATER; mnx:WATER), H2O, charge 0, SMILES [H]O[H]
EC numbers: 1.17.98.2 (bacteriochlorophyllide c C-7(1)-hydroxylase)

The same reaction in each source database:
- KEGG R11709: 7-(Dihydroxymethyl)bacteriochlorophyllide c <=> Bacteriochlorophyllide e + H2O
